Left side:
- guanosine (inside): CHEBI:16750; formula C10H13N5O5, charge 0; SMILES Nc1nc2c(ncn2[C@@H]2O[C@H](CO)[C@@H](O)[C@H]2O)c(=O)[nH]1
- H(+) [hydron] (outside): CHEBI:15378; formula H, charge 1; SMILES [H+]
Right side:
- guanosine (outside): CHEBI:16750; formula C10H13N5O5, charge 0; SMILES Nc1nc2c(ncn2[C@@H]2O[C@H](CO)[C@@H](O)[C@H]2O)c(=O)[nH]1
- H(+) [hydron] (inside): CHEBI:15378; formula H, charge 1; SMILES [H+]
Reaction SMILES (left to right): NC1=NC2=C(N=CN2[C@@H]2O[C@H](CO)[C@@H](O)[C@H]2O)C(=O)N1.[H+]>>NC1=NC2=C(N=CN2[C@@H]2O[C@H](CO)[C@@H](O)[C@H]2O)C(=O)N1.[H+]
Status: approved, transport across a membrane, chemically balanced.

Enzymes curated in Swiss-Prot (22 proteins, 22 organisms):
- Escherichia coli (strain K12): nepI, Purine ribonucleoside efflux pump NepI (P0ADL1; physiological direction left-to-right; experimental; PMID:16040204)
- Escherichia coli (strain K12 / MC4100 / BW2952): nepI, Purine ribonucleoside efflux pump NepI (C4ZXQ4; physiological direction left-to-right; by sequence model)
- Escherichia coli (strain UTI89 / UPEC): nepI, Purine ribonucleoside efflux pump NepI (Q1R4R9; physiological direction left-to-right; by sequence model)
- Escherichia coli O127:H6 (strain E2348/69 / EPEC): nepI, Purine ribonucleoside efflux pump NepI (B7UMD5; physiological direction left-to-right; by sequence model)
- Escherichia coli O157:H7: nepI, Purine ribonucleoside efflux pump NepI (Q8XC49; physiological direction left-to-right; by sequence model)
- Escherichia coli O1:K1 / APEC: nepI, Purine ribonucleoside efflux pump NepI (A1AHK2; physiological direction left-to-right; by sequence model)
- Escherichia coli O6:H1 (strain CFT073 / ATCC 700928 / UPEC): nepI, Purine ribonucleoside efflux pump NepI (Q8FBX9; physiological direction left-to-right; by sequence model)
- Escherichia coli O6:K15:H31 (strain 536 / UPEC): nepI, Purine ribonucleoside efflux pump NepI (Q0TB40; physiological direction left-to-right; by sequence model)
- Salmonella choleraesuis (strain SC-B67): nepI, Purine ribonucleoside efflux pump NepI (P0C566; physiological direction left-to-right; by sequence model)
- Salmonella enteritidis PT4 (strain P125109): nepI, Purine ribonucleoside efflux pump NepI (B5QU11; physiological direction left-to-right; by sequence model)
- Salmonella gallinarum (strain 287/91 / NCTC 13346): nepI, Purine ribonucleoside efflux pump NepI (B5RG43; physiological direction left-to-right; by sequence model)
- Salmonella paratyphi A (strain AKU_12601): nepI, Purine ribonucleoside efflux pump NepI (B5BIG3; physiological direction left-to-right; by sequence model)
- Salmonella paratyphi A (strain ATCC 9150 / SARB42): nepI, Purine ribonucleoside efflux pump NepI (Q5PC58; physiological direction left-to-right; by sequence model)
- Salmonella paratyphi B (strain ATCC BAA-1250 / SPB7): nepI, Purine ribonucleoside efflux pump NepI (A9MWE8; physiological direction left-to-right; by sequence model)
- Salmonella paratyphi C (strain RKS4594): nepI, Purine ribonucleoside efflux pump NepI (C0Q212; physiological direction left-to-right; by sequence model)
- Salmonella typhi: nepI, Purine ribonucleoside efflux pump NepI (Q8XGS2; physiological direction left-to-right; by sequence model)
- Salmonella typhimurium (strain LT2 / SGSC1412 / ATCC 700720): nepI, Purine ribonucleoside efflux pump NepI (Q7CPG0; physiological direction left-to-right; by sequence model)
- Shigella boydii serotype 4 (strain Sb227): nepI, Purine ribonucleoside efflux pump NepI (Q31US4; physiological direction left-to-right; by sequence model)
- Shigella dysenteriae serotype 1 (strain Sd197): nepI, Purine ribonucleoside efflux pump NepI (Q329F4; physiological direction left-to-right; by sequence model)
- Shigella flexneri: nepI, Purine ribonucleoside efflux pump NepI (P0ADL2; physiological direction left-to-right; by sequence model)
- Shigella flexneri serotype 5b (strain 8401): nepI, Purine ribonucleoside efflux pump NepI (Q0SYK8; physiological direction left-to-right; by sequence model)
- Shigella sonnei (strain Ss046): nepI, Purine ribonucleoside efflux pump NepI (Q3YWE6; physiological direction left-to-right; by sequence model)

Literature: PMID:16040204

These participants make up RHEA:29583: guanosine(in) + H(+)(out) = guanosine(out) + H(+)(in)
Cross-references: EcoCyc RXN0-22; MetaCyc RXN0-22
